Transport systems of one family in the Transporter Classification Database (Putative transport proteins).

Putative porin of 541 aas and 21 predicted β-strands
  Example: PP of Paludibacter propionicigenes
  Protein: E4T2S9 - Uncharacterized protein - Paludibacter propionicigenes (strain DSM 17365 / JCM 13257 / WB4)

Putative porin of 538 aas and 28 predicted β-strand
  Example: PP of Caldithrix abyssi
  Protein: H1XVN5 - Putative uncharacterized protein - Caldithrix abyssi DSM 13497 - 1 TMS

Putative porin of 571 aas and 20 β-strand
  Example: PP of Koribacter versatilis
  Protein: Q1IUH5 - Uncharacterized protein - Koribacter versatilis (strain Ellin345)

This is The Putative Beta Barrel Porin-8 (BBP8) Family (TC 9.B.190).